Curated chemical-gene interactions, Comparative Toxicogenomics Database
Organism: Homo sapiens

The compound results in increased expression of mRNA:
- PPARGC1A, SREBF1 (PMID 27089845)

Interactions in context:
- the compound inhibits the reaction [[Terbutaline binds to and results in increased activity of ADRB2 protein] which results in decreased susceptibility to Isoproterenol] (PMID 10226872)
- [the compound co-treated with nimesulide] results in decreased expression of ICAM1 protein (PMID 12121561)
- [the compound co-treated with nimesulide] results in decreased expression of IL1B protein (PMID 12121561)
- [the compound co-treated with nimesulide] results in decreased expression of SELE protein (PMID 12121561)
- the compound inhibits the reaction [SLC22A2 protein results in increased uptake of 4-(4-dimethylaminostyryl)-1-methylpyridinium] (PMID 21599003)
- [the compound co-treated with nimesulide] results in decreased expression of TNF protein (PMID 12121561)
- [the compound co-treated with nimesulide] results in decreased expression of VCAM1 protein (PMID 12121561)

Effects on cell and tissue processes:
- the compound affects calcium ion homeostasis, in Hepatocytes, Cells, Cultured (PMID 30426164)
- the compound inhibits the reaction [[Tetradecanoylphorbol Acetate co-treated with Calcimycin] affects cellular calcium ion homeostasis], in Mast Cells, Cell Line (PMID 27553716)
- the compound inhibits the reaction [[Tetradecanoylphorbol Acetate co-treated with Calcimycin] results in increased histamine secretion by mast cell], in Mast Cells, Cell Line (PMID 27553716)
- the compound affects histamine secretion mediated by immunoglobulin (PMID 7837407)
- the compound inhibits the reaction [Antigens results in increased histamine secretion mediated by immunoglobulin] (PMID 1702263)
- the compound results in decreased histamine secretion mediated by immunoglobulin, in Plasma (PMID 2420246)
- the compound results in increased histamine secretion mediated by immunoglobulin, in Conjunctiva, Mast Cells, Cells, Cultured (PMID 8951675)
- the compound inhibits the reaction [IL5 protein results in increased leukocyte chemotaxis], in Eosinophils, Cells, Cultured (PMID 12752326)
- the compound inhibits the reaction [Platelet Activating Factor results in increased leukocyte chemotaxis], in Eosinophils, Cells, Cultured (PMID 1936977)
- the compound results in decreased leukocyte degranulation, in Skin, Mast Cells (PMID 2420246)
- the compound affects phospholipid biosynthetic process, in Hepatocytes, Cells, Cultured (PMID 30426164)

Compound: Ketotifen (MeSH D007665)
